thermolysin (EC 3.4.24.27): catalytic mechanism

This entry covers the metalloproteinase family M4, which contains thermolysin (EC3.4.24.27), bacillolysins (EC 3.4.24.28), pseudolysins (EC 3.4.24.26), Vibriolysin (EC3.4.24.25) and several other proteases which do not have EC numbers. Family M4 are the only members of clan MA to have structures within the PDB. The active site lies between the two domains and contains a catalytic zinc ion.
Reference protein: Thermolysin, npr (P00800) of Bacillus thermoproteolyticus
Reaction: water (CHEBI:15377) + dipeptide zwitterion (CHEBI:90799) => L-alpha-amino acid zwitterion (CHEBI:59869) + L-alpha-amino acid zwitterion (CHEBI:59869)

Mechanism proposal 1 (rating 3 of 3): His231 is activated by Asp226 to act as a general acid/base. In the first step, His231 deprotonates water, which attacks the peptide bond in a nucleophilic addition, resulting in the coordination of the oxyanion to the zinc cofactor. The oxyanion collapses, eliminating the neutral terminal products. The kinetically favoured products of this reaction are the carboxyanion and the amine cation, thus in a final step the N-terminal amine deprotonates the C-terminal carboxyacid. However, there is no evidence of direct enzyme involvement in this final step [PMID:8652513].
Step 1. His231 deprotonates water, which attacks the peptide bond in a nucleophilic addition, resulting in the coordination of the oxyanion to the zinc cofactor.
Step 2. The oxyanion initiates an elimination that cleaves the peptide bond. The N-terminal product deprotonates His231.
Step 3. The N-terminal product then deprotonates the C-terminal product to form the kinetically favoured products.
Chemical components: bimolecular nucleophilic addition, native state of cofactor regenerated, intermediate terminated, native state of enzyme regenerated, overall product formed, rate-determining step, coordination, unimolecular elimination by the conjugate base, decoordination from a metal ion, intermediate collapse, cofactor used, coordination to a metal ion, heterolysis, overall reactant used, intermediate formation, proton transfer
References: Arazoformyl Dipeptide Substrates for Thermolysin. Confirmation of a Reverse Protonation Catalytic Mechanism† (PMID:8652513); Differences in transition state stabilization between thermolysin (EC 3.4.24.27) and neprilysin (EC 3.4.24.11) (PMID:9827548); Structural Analysis of Silanediols as Transition-State-Analogue Inhibitors of the Benchmark Metalloprotease Thermolysin†,‡ (PMID:16342943); [13] Evolutionary families of metallopeptidases (PMID:7674922); doi:10.1016/j.cplett.2009.08.036; Peptide Hydrolysis in Thermolysin: Ab Initio QM/MM Investigation of the Glu143-Assisted Water Addition Mechanism. (PMID:26627626)

Catalytic residues:
- His378 (His146 in PDB 1kei chain A, CATH 3.10.170.10): metal ligand
- Tyr389 (Tyr157 in PDB 1kei chain A, CATH 1.10.390.10): electrostatic stabiliser, hydrogen bond donor, steric role
- His374 (His142 in PDB 1kei chain A, CATH 3.10.170.10): metal ligand
- Asp458 (Asp226 in PDB 1kei chain A, CATH 1.10.390.10): activator, electrostatic stabiliser, hydrogen bond acceptor
- His463 (His231 in PDB 1kei chain A, CATH 1.10.390.10): hydrogen bond acceptor, hydrogen bond donor, proton acceptor, proton donor
- Glu375 (Glu143 in PDB 1kei chain A, CATH 3.10.170.10): electrostatic stabiliser, metal ligand
- Glu398 (Glu166 in PDB 1kei chain A, CATH 1.10.390.10): metal ligand
